# ZK93426
Type: synthetic organic

Targets:
- GABAA receptor α1 subunit [GABRA1] (allosteric modulator, antagonist, selective; human)
- GABAA receptor α2 subunit [GABRA2] (allosteric modulator, antagonist, non-selective; human)
- GABAA receptor α3 subunit [GABRA3] (allosteric modulator, antagonist, non-selective; human)
- GABAA receptor α5 subunit [GABRA5] (allosteric modulator, antagonist, non-selective; human)